LIFR (LIF receptor subunit alpha)
Homo sapiens, PhosphoSitePlus regulatory sites

Protein type: Membrane protein, integral; Receptor, cytokine
UniProt: P42702

Modified sites with a known effect (5):
- K620 acetylation: VGSSPPSkIASMEIP | function: molecular association, regulation; phosphorylation | process: carcinogenesis, induced; cell growth, induced | protein binding: LIFR (induced) | note: necessary for homodimerization and subsequent S1044 phosphorylation, and consequent AKT activation, and PCa progression, promoted the growth and metastasis of PCa cells | PMID 35172032
- K880 acetylation: IPNPENCkALQFQKS | function: protein conformation | note: ESC pluripotency in vivo | PMID 28122243
- K886 acetylation: CKALQFQkSVCEGSS | function: protein conformation | note: ESC pluripotency in vivo | PMID 28122243
- S887 phosphorylation: KALQFQKsVCEGSSA | function: protein conformation | note: ESC pluripotency in vivo | PMID 28122243
- S1044 phosphorylation: WNLVSPDsPRSIDSN | function: activity, induced; protein degradation; molecular association, regulation; intracellular localization; activity, inhibited; phosphorylation | process: carcinogenesis, induced; cell motility, induced; cell growth, induced; cell adhesion, induced; signaling pathway regulation; transcription, inhibited | protein binding: LIFR (induced) | note: necessary for homodimerization and subsequent S1044 phosphorylation, and consequent AKT activation, and PCa progression, promoted the growth and metastasis of PCa cells; PI3K-AKT pathway | PMID 10858440; 18624908; 22306348; 30851421; 35172032; 7777512
